Among mechanisms involved in bone loss, proinflammatory cytokines play a major role in explaining hyper-osteoclastosis
Bone Remodelling Markers in Rheumatoid Arthritis. Patrice Fardellone, et al. Mediators Inflamm. 2014;2014:484280. PMC4009257, F1

Among mechanisms involved in bone loss, proinflammatory cytokines play a major role in explaining hyper-osteoclastosis []. The nuclear factor-kappa B (NFkappaB) signaling pathway regulates the expression of hundreds of genes which are involved in diverse processes like inflammation. Receptor activator of NFkappaB Ligand (RANKL) is a membrane protein secreted by osteoblasts that binds to the RANK receptor on osteoclast precursors and provokes maturation of osteoclast cells (). Its natural decoy receptor osteoprotegerin (OPG) produced by osteoblasts and stromal cells binds to and confines RANKL and prevents differentiation of osteoclasts [, ]. Various proinflammatory cytokines regulate expression of RANKL including tumor necrosis factor (TNF) and interleukin-1 (IL-1) [–]. RANKL values can predict the therapeutic response to anti-TNF therapy in RA patients [], which is not the case for OPG [], whereas OPG expression is increased in synovium of anti-TNF treated patients: with both infliximab and etanercept. In contrast, RANKL is not influenced by the treatment, showing that the ratio RANKL/OPG is of major importance in regulating bone resorption rather than each of the markers taken alone []. Then, it is not surprising that deleterious effects of RANKL on BMD can be prevented by denosumab which is an anti-RANKL monoclonal antibody, increasing BMD and reducing bone turnover in RA patients []. Bone formation is also decreased during inflammation as shown in mice. When Dkk-1, a protein that is a member of the dickkopf family, is increased by TNFalpha, it exerts its negative regulation on WNT pathway, blocking osteoblast differentiation and inducing expression of sclerostin (SCL), leading to the death of osteocytes []. Higher levels of Dkk-1 are associated with an increased risk of articular erosions independent of age, baseline radiologic features, C-reactive protein (CRP), or disease activity []. Interleukin-6 (IL-6) directly induces the production of RANKL by synoviocytes in RA patients through the pathway of janus kinase/STAT, phosphorylation of STAT3 and ERK1/2 [, ].

Possible Homo sapiens genes, matched automatically to the figure's text: NELFCD, TNF, IL1B, IL6, IL17A, WNT1, WNT2, WNT2B, WNT3, WNT3A, WNT4, WNT6, WNT7A, WNT7B, WNT8A, WNT8B, WNT9A, WNT9B, WNT10A, WNT10B, WNT11, WNT16, WNT5A, WNT5B, LRP5, DKK1, BTF3P11, TNFRSF11B, TNFSF11
